Mitochondrial UPRmt and UPRam stress response pathways
Sensing the Stress: A Role for the UPRmt and UPRam in the Quality Control of Mitochondria. Sylvie Callegari, et al. Front Cell Dev Biol. 2018;6:31. PMC5882792, F1

Mitochondrial UPRmt and UPRam stress response pathways. (A) An accumulation of unfolded proteins inside the mitochondrial matrix triggers the UPRmt in both mammals and in nematodes. Accumulated proteins are likely processed by the CLPP protease and exported out of the mitochondria, a process that in C.elegans requires the HAF-1 protein. While under physiological conditions ATFS-1 gets imported into mitochondria and constitutively degraded by the AAA+-protease LON, exported peptides activate the transcription factor ATFS-1/ATF5 in the cytosol, which translocates to the nucleus to alter the cell's transcriptional program, particularly affecting the transcription of mitochondrial proteins. In C.elegans the UBL-5, LIN-65, and MET-2 proteins also translocate to the nucleus upon UPRmt activation where they facilitate the binding of transcription factors, ATFS-1 and DVE-1, by chromatin remodeling. A second UPRmtpathway has also been observed in mammals, whereby UPRmt activation is sensed by the mitochondrial antiviral signaling protein MAVS by an unknown mechanism, which then triggers the activation of PKR, which in turn phosphorylates the c-Jun N-terminal kinase, JNK. JNK activates c-jun (also by an unknown mechanism), which translocates to the nucleus and, together with AP-1, alters gene transcription. The bZIP transcription factor AFT4 has also been linked to mitochondrial stress response pathways. Localized to the nucleus, ATF4 activates a complex cytoprotective transcriptional program, e.g., by transcriptional control of ATF5. (B) In lower eukaryotes, the accumulation of cytosolic precursors from either a block in mitochondrial import, from mislocalization, or from retrotranslocation out of the mitochondrial intermembrane space, can instigate the UPRam. This accumulation enhances activity of the Irc25/Poc4 chaperone complex, which is required for assembly of the proteasome. Increased proteasome assembly causes the rapid degradation of accumulated proteins. In an independent stress response mechanism observed in mammals, there is a decrease in cytosolic translation, which is coupled to increased proteasome activity, but the molecular mechanisms underlying this response remain to be defined.

Candidate Homo sapiens genes, from OCR of the figure and alias matching: UBL5, ATF4, ATF5, MAVS, CLPP
